DDR48 (SGD:S000004784)
Organism: Saccharomyces cerevisiae S288C
Type: Gene Ontology causal activity model

Annotated activities:
- DDR48 has ATP hydrolysis activity [direct assay: PMID 8444852]
- DDR48 has GTPase activity [direct assay: PMID 8444852]
- DDR48 acts in DNA repair [mutant phenotype: PMID 2111448]
Other statements:
- DDR48 (located in cytoplasm) [high throughput direct assay: PMID 14562095]
- DDR48 (located in cytosol) [high throughput direct assay: PMID 26928762]